DDT
Anopheles gambiae, Comparative Toxicogenomics Database, MeSH D003634

DDT results in increased metabolism of protein:
- GSTE8 (PMID 11583575)

Interactions in context:
- GSTE2 protein affects the metabolism of DDT (PMID 12718742)
- GSTE2 protein affects the susceptibility to DDT (PMID 12718742, 15753317)
- GSTE2 protein polymorphism results in decreased susceptibility to DDT (PMID 24675797)
- GSTE2 protein results in decreased susceptibility to DDT (PMID 15944082)
- GSTE8 protein results in decreased susceptibility to DDT (PMID 11583575)
- PARA protein mutant form results in decreased susceptibility to DDT (PMID 25471264)
